Reactions specific to the hybrid N-glycan synthesis pathway

Organism: Homo sapiens
Source: Reactome R-HSA-975574

The transfer of a bisecting GlcNAc by MGAT3 commits the pathway toward the synthesis of hybrid glycans, because MAN2 is not able to operate on bisected oligosaccharides (Schachter et al 2000, Priatel JJ et al, 1997). The expression of MGAT3 over MGAT2 in a tissue can regulate the synthesis of hybrid toward complex N-glycans. The addition of a GlcNAc between the two arms also prevents the action of MGAT4, MGAT5 and FUT8.
References, PMID: 11421343, 9061364

Parent pathway: N-glycan antennae elongation in the medial/trans-Golgi

Steps:

(1) Addition of a bifurcating GlcNAc to the N-glycan by MGAT3
Equation: UDP-GlcNAc + NGP → Glycoprotein with bifurcating GlcNAc in position 3
Location: Golgi lumen
Catalysed by: MGAT3 [Golgi membrane], beta-1,4-mannosylglycoprotein 4-beta-N-acetylglucosaminyltransferase activity (EC 2.4.1.144)
The addition of a bisecting GlcNAc to a complex N-glycan by MGAT3 is one of the most important regulatory steps in N-glycosylation, directing the pathway toward the synthesis of complex and hybrid N-glycans. This addition changes the structure of the N-glycan and inhibits further modification by MGAT2, MGAT4, MGAT5A/B and FUT8. Defects in MGAT3 have been shown to be associated with predisposition to cancer and several developmental defects (Song et al 2010; Stanley 2002).
Where:
  UDP-GlcNAc = UDP-N-acetyl-alpha-D-glucosamine(2-)
  NGP = N-glycan
References, PMID: 20395209, 12417419

Members (1): MGAT3